NPS R-467
Mus musculus, Comparative Toxicogenomics Database, MeSH C111654

NPS R-467 results in decreased expression of mRNA:
- Atp2b1, Calb1, Casr, S100g, Slc8a1, Trpv5 (PMID 16164647)

NPS R-467 results in decreased expression of protein:
- Calb1, S100g, Trpv5 (PMID 16164647)

Interactions in context:
- NPS R-467 inhibits the reaction [Cadmium results in decreased expression of ATP2A2 protein] (PMID 36983052)
- NPS R-467 inhibits the reaction [Cadmium results in decreased phosphorylation of PLN protein] (PMID 36983052)

Effects on cell and tissue processes:
- NPS R-467 inhibits the reaction [Cadmium results in increased apoptotic process], in Kidney Tubules, Epithelial Cells (PMID 36983052)
- NPS R-467 inhibits the reaction [[Cadmium affects cellular calcium ion homeostasis] which results in increased abundance of Calcium], in Kidney Tubules, Epithelial Cells (PMID 36983052)
- NPS R-467 inhibits the reaction [[Thapsigargin affects endoplasmic reticulum calcium ion homeostasis] which results in decreased abundance of Calcium], in Kidney Tubules, Epithelial Cells, Endoplasmic Reticulum (PMID 36983052)
